ZNF16: pathway-derived functional interactions
Reactome functional interaction network. Organism: Homo sapiens.

- ZNF16 is acted on by [expression control] SP2.